FCRL4
Organism: Homo sapiens
Protein name: Fc receptor-like protein 4

Receptors in cell-cell communication lists:
1. JAML (Junctional adhesion molecule-like): listed by Cellinker (via LIANA)